N-docosanoylglycine (cpd41539) in ModelSEED biochemistry

formula C24H46NO3, charge -1; SMILES CCCCCCCCCCCCCCCCCCCCCC(=O)NCC(=O)[O-]; InChIKey YQPHTLSGFSVOOM-UHFFFAOYSA-M

Synonyms: (docosanoylamino)acetate; N-behenoylglycinate

ChEBI 87410

Formed in:
- Glycine + Docosanoate <=> H2O + N-docosanoylglycine (rxn52404)
- Glycine + Behenoyl-CoA <=> CoA + H+ + N-docosanoylglycine (rxn52836)